BRCA1 and its toolbox for the maintenance of genome integrity
BRCA1 and its toolbox for the maintenance of genome integrity. Michael S.Y. Huen, et al. Nat Rev Mol Cell Biol. ;11(2):138-148. PMC3899800, F3

Repair of inter-strand DNA cross links can involve both Fanconi anaemia (FANC) and breast cancer susceptibility (BRCA) proteins. When the replication machinery encounters cross-linked DNA, replication fork stalling and/or collapsing occurs (1). This type of replication stress might signal for the monoubiquitylation of FANCD2–FANCI and its consequent association with chromatin, which is mediated by the Fanconi anaemia core complex (FANCA–FANCC, FANCE–FANCG, FANCL and FANCM) (2). It is thought that the Fanconi anaemia core and FANCD2–FANCI may be involved in the repair or removal of DNA cross links. Subsequently, the BRCA1 core complex (BRCA1, BRCA2 (also known as FANCD1), partner and localizer of BRCA2 (PALB2; also known as FANCN) and BRCA1-interacting protein carboxy-terminal helicase 1 (BACH1; also known as FANCJ and BRIP1)) would be loaded onto sites of DNA damage (3). This would facilitate the accumulation and nucleation of RAD51 filaments (4), ultimately leading to the repair of inter-strand DNA cross links and the subsequent reinitiation of DNA replication (5).

Automatic matches of the figure's words to Homo sapiens gene names (unchecked): FANCD2, FANCI, RAD51
